Cysteine and methionine metabolism in Levilactobacillus brevis
Subsystem of Ankrah2021 - Genome scale metabolic model of Drosophila gut microbe Lactobacillus brevis (BioModels MODEL2002040005), a genome-scale metabolic model of Levilactobacillus brevis. It holds 2 reactions and 3 genes.

1. Formylmethionine deformylase, EC 3.5.1.31
   N-Formyl-L-methionine + H2O => Formate + L-Methionine  (cytoplasm)
   Genes: LbDm2_1541 or LbDm2_2553

2. RHC, EC 4.4.1.21
   H2O + S-Ribosyl-L-homocysteine => L-Homocysteine + D-Ribose  (cytoplasm)
   Genes: non-geneassociatedreaction

Genes: LbDm2_1541, LbDm2_2553, non-geneassociatedreaction